Ortholog: solute carrier family 6 (neurotransmitter transporter) member 14
KEGG ortholog K05047
Symbol: SLC6A14

Diseases:
  Genetic obesity (H02106)

Functional classification:
  KEGG Orthology (KO) > Brite Hierarchies > Protein families: signaling and cellular processes > Transporters
  Transporters > Solute carrier family (SLC) > SLC6: Sodium- and chloride-dependent neurotransmitter transporter

Genes in model organisms:
  Homo sapiens (human): SLC6A14
  Mus musculus (house mouse): Slc6a14
  Rattus norvegicus (rat): Slc6a14
  Danio rerio (zebrafish): slc6a14

Cross-references:
  GO: 0005328
  TC: 2.A.22.2.3

References:
  Sloan JL and Mager S. Cloning and functional expression of a human Na(+) and Cl(-)-dependent neutral and cationic amino acid transporter B(0+). J Biol Chem 274:23740-5 (1999) PMID:10446133
